FBXO36 (Homo sapiens): relations recorded in Comparative Toxicogenomics Database

FBXO36 is affected by 4,4'-sulfonyldiphenol [PMID 31601247]; BKM120 [PMID 36139627]; N(alpha)-methyl-L-tryptophan [PMID 31054353]; acrolein [PMID 32699268]; aflatoxin B1 [PMID 22100608]; alpha-pinene [PMID 32699268]; benzo[a]pyrene [PMID 32234424]; butanal [PMID 26079696]; cisplatin [PMID 27392435]; doxorubicin [PMID 29803840]; methyl methanesulfonate [PMID 23649840]; ozone [PMID 32699268]; paracetamol [PMID 22230336, 29067470]; resorcinol [PMID 22623647]; silicon dioxide [PMID 25895662]; sodium arsenite [PMID 28595984, 34032870]; sotorasib [PMID 36139627]; trametinib [PMID 36139627]; urethane [PMID 28818685]; valproic acid [PMID 29154799]; volatile organic compound [PMID 32699268]; vorinostat [PMID 27188386].